Alterations in DLPFC layer 3 pyramidal cells in schizophrenia
Layer 3 excitatory and inhibitory circuitry in the prefrontal cortex: Developmental trajectories and alterations in schizophrenia. Gil D. Hoftman, et al. Biol Psychiatry. ;81(10):862-873. PMC5136518, F1

Alterations in DLPFC layer 3 pyramidal cells in schizophrenia. (A) Schematic diagram illustrating the circuitry in DLPFC layer 3 thought to be crucial for generating γ frequency oscillations required for working memory. Reciprocal connections furnished by local axon collaterals of pyramidal cells provide recurrent excitation, whereas excitatory innervation from pyramidal cells to PVBCs generates feedback inhibition. P, pyramidal cell; PVBC, parvalbumin basket cell. (B) Micrographs of Golgi-impregnated basilar dendritic shafts and spines from a healthy comparison subject (left) and a subject with schizophrenia (right) illustrating a marked decrement in the density of dendritic spines in schizophrenia. Adapted from (). (C) Scatter plot demonstrating a lower mean spine density on DLPFC deep layer 3 pyramidal neurons in schizophrenia subjects relative to both healthy and psychiatrically-ill comparison subjects. (D) CDC42 signaling pathways that regulate the contribution of F-actin to dendritic spine structure in the healthy brain. The activity of CDC42 is inhibited by ARHGDIA that suppresses intrinsic GTPase activity. CDC42-CDC42EP pathway: Activated CDC42 inhibits CDC42EPs, which dissociate the complex of septin filaments consolidated by SEPT7 in the spine neck, enabling the transient influx of second messengers and molecules from the parent dendrite that facilitate F-actin mediated growth of spines. CDC42-PAK-LIMK pathway: CDC42 activates PAK, which activates LIMK, resulting in downstream regulation of cofilin family of actin depolymerizing proteins necessary for modulating F-actin turnover. Green arrows indicate activation, and red blunted lines indicate inhibition of each target. (E) Molecular alterations and predicted functional consequences of altered CDC42 signaling pathway components in schizophrenia. The multiple alterations in CDC42 signaling pathways are predicted to destabilize actin dynamics and produce spine deficits preferentially in DLPFC layer 3 pyramidal cells in schizophrenia. Larger and darker ovals indicate higher mRNA levels in schizophrenia, while smaller and lighter ovals indicate lower mRNA levels in schizophrenia. Increased thickness of arrows and blunted lines indicate predicted higher activity in schizophrenia, while dashed, thin arrows and blunted lines indicate predicted lower activity in schizophrenia relative to the healthy state shown in panel D.

Candidate Homo sapiens genes, from OCR of the figure and alias matching: CDC42, ARHGDIA, PAK1, PAK3, PAK2, LIMK1, LIMK2
Candidate Mus musculus genes, from OCR of the figure and alias matching: Cdc42, Arhgdia, Pak1, Pak3, Pak2, Limk1, Limk2
